EC 2.7.1.182: phytol kinase (BRENDA)
Reaction: CTP + phytol = CDP + phytyl phosphate
Class: Transferases > Transferring phosphorus-containing groups > Phosphotransferases with an alcohol group as acceptor
Synonyms: At5g04490, phytol kinase, SlVTE5, VTE5
BRENDA pathways: chlorophyll metabolism
MetaCyc pathways: phytol salvage pathway

Protein in Arabidopsis thaliana: VTE5 (Q9LZ76) [Valentin 2006, Ischebeck 2006]; VTE5 (Q9LZ76) (gene VTE5 or At5g04490) [Vom Dorp 2015]
Natural substrates and products in Arabidopsis thaliana: CTP + phytol -> CDP + phytyl phosphate (the enzyme is involved in phytol salvage) [Valentin 2006]; CTP + phytol -> CDP + phytyl phosphate (product: phytyl phosphate is phosphorylated by phytyl phosphate kinase, VTE6) [Vom Dorp 2015]
Substrates and products in Arabidopsis thaliana: CTP + phytol -> CDP + phytyl phosphate [Valentin 2006]; UTP + phytol -> UDP + phytyl phosphate (UTP is used with low activity than CTP) [Valentin 2006]; ATP + phytol -> ADP + phytyl phosphate (about 7times less activity than with CTP) [Ischebeck 2006]; CTP + phytol -> CDP + phytyl phosphate (best substrate) [Ischebeck 2006]; GTP + phytol -> GDP + phytyl phosphate (about 7times less activity than with CTP) [Ischebeck 2006]; UTP + phytol -> UDP + phytyl phosphate (about 7times less activity than with CTP) [Ischebeck 2006]
Cofactors in Arabidopsis thaliana: CTP [Vom Dorp 2015]
Metals and ions in Arabidopsis thaliana: Mg2+ (required) [Vom Dorp 2015]
Function in Arabidopsis thaliana: physiological function (the enzyme is involved in phytol salvage) [Valentin 2006]; physiological function (phytol is phosphorylated to phytyl-phosphate and phytyl-diphosphate by two successive kinase activities. Phosphorylation of free phytol represents an alternative route for phytyl-diphosphate production as the precursor for chloroplast prenyl lipid synthesis. Lipid esters are produced after feeding phytol to Arabidopsis seedlings, and they also accumulate in large amounts in leaves during senescence. The predominant phytyl ester that accumulates during senescence is hexadecatrienoic acid phytyl ester) [Ischebeck 2006]; malfunction (the growth defect of vte6-1 is alleviated in the vte5-2/vte6-1 double mutant. The tocopherol-deficient mutants vte1, vte2, vte4, and vte5 can grow on soil and produce fertile seeds, while vte6-1 and vte6-2 cannot grow photoautotrophically and are infertile. Amounts of phytol are unchanged in vte5-2 and vte5-2/vte6-1 mutants compared with the wild-type) [Vom Dorp 2015]; metabolism (phytol from chlorophyll degradation can be phosphorylated to phytyl-phosphate by phytol kinase, EC 2.7.1.182, and to phytyl-diphosphate, the substrate for tocopherol (vitamin E) synthesis by phytyl-diphosphate kinase, EC 2.7.4.BX. Tocopherol synthesis in leaves depends on phytol derived from chlorophyll, not on de novo synthesis of phytyl-diphosphate from geranylgeranyl-diphosphate. The phytol phosphorylation pathway is essential for plant growth and development) [Vom Dorp 2015]; physiological function (the essential enzyme is required for tocopherol synthesis and photoautotrophic growth synthesizing phytyl phosphate from phytol from degenerated chlorophyll in the phytol phosphorylation pathway) [Vom Dorp 2015]
Localisation in Arabidopsis thaliana: chloroplast (chloroplast envelope) [Ischebeck 2006]; chloroplast [Vom Dorp 2015]
Source tissue in Arabidopsis thaliana: leaf [Vom Dorp 2015]; seed [Vom Dorp 2015]
Variants in Arabidopsis thaliana: construction of an independent mutant allele (pst12490, vte5-2) that carries a transposon insertion in the first exon behind the start codon of the VTE5 gene and shows no vte5 expression and absence of VTE5 mRNA. Construction of VTE5/VTE6 double mutant plants, which are tocopherol-deficient and contain more chlorophyll, but reduced amounts of phytol and phytyl-phosphate compared with vte6 mutants, suggesting that phytol or phytyl-phosphate are detrimental to plant growth. The growth defect of vte6-1 is alleviated in the vte5-2/vte6-1 double mutant. The tocopherol-deficient mutants vte1, vte2, vte4, and vte5 can grow on soil and produce fertile seeds, while vte6-1 and vte6-2 cannot grow photoautotrophically and are infertile. Amounts of phytol are unchanged in vte5-2 and vte5-2/vte6-1 mutants compared with the wild-type, the different forms of fatty acid phytyl esters are increased in leaves of vte5-2, vte6-1, vte6-2, and vte5-2 vte6-1 compared with the wild type, especially 12:0-phytol, 14:0-phytol, and 16:0-phytol [Vom Dorp 2015]
Temperature optimum in Arabidopsis thaliana: 30 °C (assay at) [Vom Dorp 2015]
Cloning in Arabidopsis thaliana: expression in Escherichia coli [Valentin 2006]; gene VTE5, recombinant functional expression of gene VTE5 or functional coexpression of genes VTE5 and VTE6 in Escherichia coli, quantitative real-time PCR expression analysis [Vom Dorp 2015]
Names used in Arabidopsis thaliana: At5g04490 [Valentin 2006]; VTE5 [Valentin 2006, Vom Dorp 2015]

Protein in Solanum lycopersicum: VTE5 (A0A3Q7FJ72) (cv. Micro-Tom) [Almeida 2016]; VTE5 (A0A3Q7FJ72) (cv. MT, Lycopersicon esculentum) [Spicher 2017]
Natural substrates and products in Solanum lycopersicum: CTP + phytol -> CDP + phytyl phosphate [Almeida 2016, Spicher 2017]
Cofactors in Solanum lycopersicum: CTP [Almeida 2016, Spicher 2017]
Metals and ions in Solanum lycopersicum: Mg2+ (required) [Spicher 2017]
Function in Solanum lycopersicum: malfunction (downregulation of tomato phytol kinase strongly impairs tocopherol biosynthesis and affects prenyllipid metabolism in an organ-specific manner. VTE5-deficient plants display starch accumulation and lower CO2 assimilation in leaves associated with mild yield penalty. Carbohydrate export blockage in the VTE5-deficient plants affecting tomato fruit quality. Chlorophyll content is not affected in SlVTE5-RNAi lines. Phenotype, overview) [Almeida 2016]; metabolism (the enzyme is essential in tocopherol biosynthesis, tocopherol biosynthetic and related pathways, overview) [Almeida 2016]; physiological function (chlorophyll phytol tail recycling depends on phytol kinase activity. Phytol diphosphate is required for synthesis of tocopherol involving the condensation with an aromatic head group) [Almeida 2016]; malfunction (silenced mutant vte5 suffers strong photoinhibition and photobleaching when exposed to combined high-light and high-temperature stress, but neither stress alone produces a visible phenotype. Mutant vte5 has plastoquinone levels similar to those of the wild-type under combined stress, the strong phenotype can be attributed to the lack of alpha-tocopherol. Mutant vte5 plants accumulate free phytol in the leaf) [Spicher 2017]; physiological function (essential role for phytol kinase and tocopherol in tolerance to combined light and temperature stress in tomato. Phytol kinase VTE5 acts in the biosynthetic pathway of tocopherols. VTE5 protects against combined high-light and high-temperature stress and does so by supporting alpha-tocopherol production) [Spicher 2017]
Source tissue in Solanum lycopersicum: fruit (mature green and ripe) [Almeida 2016]; leaf [Almeida 2016, Spicher 2017]
Variants in Solanum lycopersicum: generation of SlVTE5-RNAi transgenic lines, RNAi-mediated silencing of the Solyc03g071720 locus using primers RNAi-VTE5-F and RNAi-VTE5-R. TILLING-based molecular screening is used to identify a loss-offunction mutation in SlFOLK using an EMS-mutagenized tomato collection [Almeida 2016]; generation of an RNAi line (vte5) from cv. Micro-Tom with a downregulation of 76% in under control conditions and reduced levels of alpha-tocopherol. Mutant vte5 has plastoquinone levels similar to those of the wild-type under combined stress, the strong phenotype can be attributed to the lack of alpha-tocopherol. Mutant vte5 plants accumulate free phytol in the leaf. Phenotype, overview [Spicher 2017]
Cloning in Solanum lycopersicum: gene VTE5, genotyping, identification of enzyme-deficient mutants, phylogenetic analysis [Almeida 2016]; gene VTE5, quantitative PCR enzyme expression analysis in wild-type and mutant plants [Spicher 2017]
Names used in Solanum lycopersicum: phytol kinase [Almeida 2016]; SlVTE5 [Almeida 2016, Spicher 2017]; VTE5 [Almeida 2016]; VTE [Spicher 2017]

Protein in Synechocystis sp.: vte5 (P74653) [Valentin 2006]
Natural substrates and products in Synechocystis sp.: CTP + phytol -> CDP + phytyl phosphate (the enzyme is involved in phytol salvage) [Valentin 2006]
Substrates and products in Synechocystis sp.: CTP + phytol -> CDP + phytyl phosphate [Valentin 2006]; UTP + phytol -> UDP + phytyl phosphate (UTP is used with low activity than CTP) [Valentin 2006]
Function in Synechocystis sp.: physiological function (the enzyme is involved in phytol salvage) [Valentin 2006]
Cloning in Synechocystis sp.: expression in Escherichia coli [Valentin 2006]
Names used in Synechocystis sp.: VTE5 [Valentin 2006]

References:
[Valentin 2006] Valentin, H.E.; Lincoln, K.; Moshiri, F.; Jensen, P.K.; Qi, Q.; Venkatesh, T.V.; Karunanandaa, B.; Baszis, S.R.; Norris, S.R.; Savidge, B.; Gruys, K.J.; Last, R.L. The Arabidopsis vitamin E pathway gene5-1 mutant reveals a critical role for phytol kinase in seed tocopherol biosynthesis (2006), Plant Cell, 18, 212-224.
[Ischebeck 2006] Ischebeck, T.; Zbierzak, A.M.; Kanwischer, M.; Doermann, P. A salvage pathway for phytol metabolism in Arabidopsis (2006), J. Biol. Chem., 281, 2470-2477.
[Almeida 2016] Almeida, J.; Azevedo, M.d.a..S.; Spicher, L.; Glauser, G.; vom Dorp, K.; Guyer, L.; del Valle Carranza, A.; Asis, R.; de Souza, A.P.; Buckeridge, M.; Demarco, D.; Bres, C.; Rothan, C.; Peres, L.E.; Hoertensteiner, S.; Kessler, F.; Doermann, P.; Carrari, F.; Rossi, M. Down-regulation of tomato phytol kinase strongly impairs tocopherol biosynthesis and affects prenyllipid metabolism in an organ-specific manner (2016), J. Exp. Bot., 67, 919-934.
[Vom Dorp 2015] Vom Dorp, K.; Hoelzl, G.; Plohmann, C.; Eisenhut, M.; Abraham, M.; Weber, A.P.; Hanson, A.D.; Doermann, P. Remobilization of phytol from chlorophyll degradation is essential for tocopherol synthesis and growth of Arabidopsis (2015), Plant Cell, 27, 2846-2859.
[Spicher 2017] Spicher, L.; Almeida, J.; Gutbrod, K.; Pipitone, R.; Doermann, P.; Glauser, G.; Rossi, M.; Kessler, F. Essential role for phytol kinase and tocopherol in tolerance to combined light and temperature stress in tomato (2017), J. Exp. Bot., 68, 5845-5856 .